Organism: Thermoplasma acidophilum (strain ATCC 25905 / DSM 1728 / JCM 9062 / NBRC 15155 / AMRC-C165)

Member: Probable cobalamin biosynthesis protein CobD, gene cobD (Ta0076), UniProt Q9HLZ7
  Location: Cell membrane; Multi-pass membrane protein
  Function: Converts cobyric acid to cobinamide by the addition of aminopropanol on the F carboxylic group.
Member: Probable cobyric acid synthase, gene cobQ (Ta0075), UniProt Q9HLZ8
  Function: Catalyzes amidations at positions B, D, E, and G on adenosylcobyrinic A,C-diamide. NH(2) groups are provided by glutamine, and one molecule of ATP is hydrogenolyzed for each amidation (By similarity).

Sub-pathway: cob(II)yrinate a,c-diamide from sirohydrochlorin (anaerobic route)
Step 6 of 10: Cobalt-precorrin-5B C(1)-methyltransferase, gene cbiD (Ta0656), UniProt Q9HKE5, EC 2.1.1.195
  Co-precorrin-5B + S-adenosyl-L-methionine = Co-precorrin-6A + S-adenosyl-L-homocysteine [RHEA:26285]
  Function: Catalyzes the methylation of C-1 in cobalt-precorrin-5B to form cobalt-precorrin-6A.
  Evidence for the pathway: by sequence model
Step 8 of 10: Probable cobalt-precorrin-6B C(15)-methyltransferase (decarboxylating), gene cbiT (Ta0657), UniProt Q9HKE4, EC 2.1.1.196
  Co-precorrin-6B + S-adenosyl-L-methionine = Co-precorrin-7 + S-adenosyl-L-homocysteine + CO2 [RHEA:36067]
  Function: Catalyzes the methylation of C-15 in cobalt-precorrin-6B followed by the decarboxylation of C-12 to form cobalt-precorrin-7.
  Evidence for the pathway: by sequence model
Step 10 of 10: Cobyrinate a,c-diamide synthase, gene cbiA (Ta1200), UniProt Q9HIX6, EC 6.3.5.11
  cob(II)yrinate + 2 L-glutamine + 2 ATP + 2 H2O = cob(II)yrinate a,c diamide + 2 L-glutamate + 2 ADP + 2 phosphate + 2 H(+) [RHEA:26289]
  Cofactors: Mg(2+)
  Evidence for the pathway: by sequence model

Sub-pathway: adenosylcobalamin from cob(II)yrinate a,c-diamide
Step 7 of 7: Adenosylcobinamide-GDP ribazoletransferase, gene cobS (Ta1079), UniProt Q9HJ91, EC 2.7.8.26
  alpha-ribazole + adenosylcob(III)inamide-GDP = adenosylcob(III)alamin + GMP + H(+) [RHEA:16049]
  alpha-ribazole 5'-phosphate + adenosylcob(III)inamide-GDP = adenosylcob(III)alamin 5'-phosphate + GMP + H(+) [RHEA:23560]
  Cofactors: Mg(2+)
  Location: Cell membrane; Multi-pass membrane protein
  Evidence for the pathway: by sequence model

Pathway: adenosylcobalamin biosynthesis (cofactor biosynthesis) in Thermoplasma acidophilum (strain ATCC 25905 / DSM 1728 / JCM 9062 / NBRC 15155 / AMRC-C165).
